MNXR110813: trichloroethanol:NAD+ oxidoreductase

Reaction: NADH + H(+) + chloral hydrate = 2,2,2-trichloroethanol + NAD(+) + H2O
Mass and charge balanced.
EC numbers: 1.1.1.1 (alcohol dehydrogenase)

The same reaction in each source database:
- KEGG R07105 (trichloroethanol:NAD+ oxidoreductase): Chloral hydrate + NADH + H+ <=> Trichloroethanol + NAD+ + H2O
- ModelSEED rxn04908 (trichloroethanol:NAD+ oxidoreductase; R07105; Trichloroethanol:NAD+ oxidoreductase): NADH + H+ + Chloral hydrate = H2O + NAD + Trichloroethanol
- ModelSEED rxn32682 (Trichloroethanol:NAD+ oxidoreductase; rxn930_x; trichloroethanol:NAD+ oxidoreductase): NADH + H+ + Chloral hydrate = H2O + NAD + Trichloroethanol
- VMH HMR_7038: h + Nicotinamide adenine dinucleotide - reduced + Chloral Hydrate => Water + Nicotinamide adenine dinucleotide + Trichloroethanol
